MNXR205644: reaction in the MetaNetX namespace

Reaction: bromobenzene (MNXM7135) [side 1] = bromobenzene (MNXM7135) [side 2]
Mass and charge balanced. Transport between compartments.
Compounds:
- bromobenzene (MNXM7135; chebi:3179), C6H5Br, charge 0, SMILES BrC1=CC=CC=C1

The same reaction in each source database:
- VMH HMR_7117: Bromobenzene [extracellular] => Bromobenzene [cytosol]
